Toll Like Receptor 4 (TLR4) Cascade

Organism: Homo sapiens
Source: Reactome R-HSA-166016; GO: toll-like receptor 4 signaling pathway (GO:0034142)

Parent pathway: Toll-like Receptor Cascades
Sub-pathways:
- MyD88:MAL(TIRAP) cascade initiated on plasma membrane
- MyD88-independent TLR4 cascade
- Transfer of LPS from LBP carrier to CD14

Toll-like Receptor 4 is a microbe associated molecular pattern receptor well known for it's sensitivity to bacterial lipopolysaccharides (LPS). LPS is assembled within diverse Gram-negative bacteria, many of which are human or plant pathogens. It is a component of the outer membrane of Gram-negative bacteria and consists of lipid A, a core polysaccharide and an O-polysaccharide of variable length (often more than 50 monosaccharide units). LPS is a potent activator of the innate immune response in humans, causing reactions including fever, headache, nausea, diarrhoea, changes in leukocyte and platelet counts, disseminated intravascular coagulation, multiorgan failure, shock and death. All these reactions are induced by cytokines and other endogenous mediators which are produced after interaction of LPS with the humoral and cellular targets of the host. In macrophages and dendritic cells, LPS-mediated activation of TLR4 triggers the biosynthesis of diverse mediators of inflammation, such as TNF-alpha and IL6, and activates the production of co-stimulatory molecules required for the adaptive immune response. In mononuclear and endothelial cells, LPS also stimulates tissue factor production. These events are desirable for clearing local infections, but when these various mediators and clotting factors are overproduced, they can damage small blood vessels and precipitate shock accompanied by disseminated intravascular coagulation and multiple organ failure.
TLR4 is unique among the TLR family in its ability to recruit four adapters to activate two distinct signaling pathways. One pathway is activated by the pair of the adapters Mal or TIRAP (Toll/interleukin-1-receptor (TIR)-domain-containing adapter protein) and MyD88, which leads to the NFkB activation and the induction of pro-inflammatory cytokines. The second pathway is activated by the adapters TRIF (TIR-domain-containing adapter protein inducing interferon-beta) and TRAM (TRIF-related adapter molecule). The combined use of TRIF and TRAM adapters is specific for TLR4 signaling pathway and leads to the induction of type I interferons and delayed activation of NFkB.
The previous model of TLR4 signaling pathway described the simultaneous activation of these two signaling pathways at the plasma membrane, however the later studies suggested that upon activation TLR4 first induces TIRAP-MyD88 signaling at the plasma membrane and is then endocytosed and activates TRAM-TRIF signaling from the early endosome [Kagan JC et al 2008; Tanimura N et al 2008; Zanoni I et al 2011].
Evidence (PubMed): 14556004, 15596121, 15845500, 18297073, 22078883, 15588429, 18222170

Steps, following the curated links (steps without a link are placed after those that make their inputs):

Step 1: Transfer of LPS onto TLR4
The Toll-like receptor 4 (TLR4) is a membrane-spanning protein distantly related to the IL1 receptor. Both CD14 and members of the Toll family contain multiple leucine-rich repeats. In addition, the latter possess a Toll-homology domain in the cytoplasmic tail, which is important in the generation of a transmembrane signal linked to LPS-induced cell activation. Of all Toll family members, TLR4 is probably the exclusive receptor for LPS from most Gram negative organisms.
Toll-like receptor 4 and lymphocyte antigen 96 (LY96, also known as myeloid differentiation factor 2 (MD2)) form a heterodimer that specifically recognizes structurally diverse LPS molecules. A structural study of TLR4:LY96 complex revealed that LY96 (MD2) interaction with TLR4 relies on hydrogen and electrostatic bonds (Kim HM et al, 2007). LPS binds to the hydrophobic pocket of LY96 and directly mediates the dimerization of the two TLR4:LY96 complexes in a symmetrical manner. Both hydrophobic and hydrophilic interactions contribute to the main dimerization interaction between LY96, LPS and TLR4 multimer components. The phosphate groups of LPS also contribute to the receptor multimerization by forming ionic interactions with positively charged residues of TLR4 and LY96. (Park BS et al, 2009).
The activated TLR4 receptor is composed of two copies of the TLR4:LY96:LPS complex and initiates signal transduction by recruiting intracellular adaptor molecules.
Reaction: LPS:CD14 [extracellular region] + 2 TLR4:LY96 [plasma membrane] -> TLR4:LY96:LPS:CD14 [plasma membrane]
Inhibitors (-): RP105:MD1 [plasma membrane] | SFTPA oligomer, SFTPD oligomer [extracellular region]
Where:
  LPS:CD14 = any of LPS:secreted CD14, LPS:GPI-anchored CD14
  LPS:secreted CD14 = complex of CD14(20-345), LPS
  LPS = lipopolysaccharide
  LPS:GPI-anchored CD14 = complex of GPI-N345-CD14, LPS
  GPI-N345-CD14: with N-asparaginyl-glycosylphosphatidylinositolethanolamine at 345
  TLR4:LY96 = complex of 2xN4GlycoAsn-LY96, 2xN4GlycoAsn-TLR4
  2xN4GlycoAsn-LY96: with N4-glycosyl-L-asparagine at 26, N4-glycosyl-L-asparagine at 114
  2xN4GlycoAsn-TLR4: with N4-glycosyl-L-asparagine at 526, N4-glycosyl-L-asparagine at 575
  TLR4:LY96:LPS:CD14 = complex of 2 TLR4:LY96, 2 LPS, CD14
  CD14 = any of CD14(20-345), GPI-N345-CD14
  RP105:MD1 = complex of LY86, CD180
  SFTPA oligomer, SFTPD oligomer = any of SFTPA oligomer, SFTPD oligomer
Evidence (PubMed): 17803912, 9665271, 11274165, 15276183, 16303959, 19252480
Follows, from another pathway: GPI-bound CD14 binds LPS (in Transfer of LPS from LBP carrier to CD14); Secreted CD14 binds LPS (in Transfer of LPS from LBP carrier to CD14)
Followed by: step 2
Leads on, in another pathway, to: Activated TLR2/4 interacts with MAL (TIRAP) (in MyD88:MAL(TIRAP) cascade initiated on plasma membrane)

Step 2: Endocytosis of TLR4:LY96:LPS:CD14
Upon LPS stimulation TLR4 is internalized into endosomes where the signaling pathway is triggered through the adaptors TRAM and TRIF leading to the activation of IRF3 and induction of IFN-beta [Tanimuro N et al 2008; Kagan JC et al 2008]. While TLR4 translocation to endosomes is governed by known regulators of general endocytic processes such as dynamins and clathrin, other proteins that specifically regulate LPS-stimulated TLR4 endocytosis have been also identified [Husebye et al 2006; Kagan JC et al 2008; Zanoni I et al 2011]. Thus, CD14 has been implicated both in transporting LPS to TLR4 and in delivering TLR4 to an endosomal compartment. TLR4 translocation activated by CD14 appears to be Syk-mediated, and requires its downstream effector phospholipase C gamma 2 (PLCgamma2), which in turn induces a drop in the concentration of PIP2 required for endosomal sealing [Zanoni I et al 2011]. It has also been shown that PLCgamma2 induces inositol 1,4,5-trisphosphate (IP(3)) production and subsequent calcium (Ca2+) release. Released intracellular Ca2+ was reported to mediate TLR4 trafficking and subsequent activation of IRF3. [Aki D et al 2008; Chiang CY et al 2012].
Reaction: TLR4:LY96:LPS:CD14 [plasma membrane] -> TLR4:LY96:LPS:CD14 [endosome membrane]
Activators (+): PLCG2 [cytosol] | Dynamin-1/2/3 [plasma membrane]
Where:
  Dynamin-1/2/3 = any of DNM1, DNM3, DNM2
Evidence (PubMed): 22158869, 18297073, 22078883, 16467847, 18233961
Followed by: step 3

Step 3: TLR4:LY96:LPS:CD14 recruits TRAM (TICAM2)
TRIF-related adapter molecule (TRAM, also called TIRP or TICAM2) is 235 amino acids in length, and its TIR domain is most closely related to TRIF (and hence its name). Notably, both human and mouse TRAM contain a cysteine (C117 in humans) at the position where other adapters and TLRs have a conserved proline, although an adjacent proline (P116) is present. TRAM associates with TLR4 and TRIF, as well as the non-canonical NFkB kinases, IKK epsilon, and TBK1, which phosphorylate IRF3. TRAM provides specificity for the MyD88-independent component of TLR4 signaling.
Reaction: 2 MyrG-p-S16-TICAM2 + TLR4:LY96:LPS:CD14 -> TRAM:TLR4:LY96:LPS:CD14
Location: endosome membrane
Where:
  MyrG-p-S16-TICAM2: with N-myristoylglycine at 2, O-phospho-L-serine at 16
  TRAM:TLR4:LY96:LPS:CD14 = complex of 2 MyrG-p-S16-TICAM2, TLR4:LY96:LPS:CD14
Evidence (PubMed): 14556004, 15596121, 12471095

Step 4: Endocytosis of TRAM (TICAM2)
TRIF-related adapter molecule (TRAM or also known as TICAM2) is a sorting adapter which recruits TRIF to activated TLR4. Like TLR4, TRAM (TICAM2) was detected both at the plasma membrane and in the endosomal compartment. TICAM2 was reported to recruit TRIF to the plasma membrane (Tanimuro N et al. 2008). However, TICAM2 did not induce TRIF-mediated signaling from the cell surface, instead, TICAM2 endocytosis was required for activation of IRF3 and induction of IFN-beta (Tanimuro N et al. 2008; Kagan JC et al. 2008). Although, endocytosis of both TLR4 and TICAM2 and their association are required to trigger TRIF-mediated signaling, TICAM2 can target endosomes independently on its interaction with TLR4. TICAM2 cellular localization is controlled by myristoylation and phosphorylation of its N-terminal bipartite sorting signal motif (Kagan JC et al 2008).
TICAM2 has been shown to undergo phosphorylation on Ser-16 by protein kinase C (PKC) epsilon in LPS-treated human THP1 and murine embryonic fibroblasts (MEF) cells (McGettrick AF et al. 2006). The phosphorylation at Ser-16 by PKC epsilon was required for TICAM2 to be depleted from the membrane (McGettrick AF et al. 2006).
It has recently been demonstrated that phosphorylation of TICAM2 at tyrosine residue Y167 by an unknown protein tyrosine kinase is needed for TICAM2 translocation from the plasma membrane to the endosomal membrane, where it can associate with the activated TLR4 complex (Huai et al. 2015). PTPN4, a protein tyrosine phosphatase, dephosphorylates Y167 of TICAM2, thus inhibiting TICAM2 endocytosis (Huai et al. 2015).
Reaction: MyrG-p-S16-TICAM2 [plasma membrane] -> MyrG-p-S16-TICAM2 [endosome membrane]
Inhibitors (-): PTPN4 [cytosol] (active unit: PTPN4)
Evidence (PubMed): 25825441, 16757566, 18297073, 18222170

Step 5: Association of LBP with LPS
Lipopolysaccharide-binding protein (LBP) is a ~60-kDa serum glycoprotein which transfers LPS to both membrane-bound and soluble CD14. The LPS binding site of LBP consists of basic residues that bind the phosphorylated head of the bacterial lipid A.
LBP is an acute-phase opsonin that binds gram-negative bacteria and bacterial fragments and promote the interaction of coated bacteria with phagocytes.
Reaction: LBP + LPS -> LBP:bacterial LPS
Location: extracellular region
Inhibitors (-): BPI
Where:
  LBP:bacterial LPS = complex of LBP, LPS
Evidence (PubMed): 2477488, 19269309, 1698311
Leads on, in another pathway, to: Secreted CD14 binds LPS (in Transfer of LPS from LBP carrier to CD14); GPI-bound CD14 binds LPS (in Transfer of LPS from LBP carrier to CD14)

Step 6: CD14:LPS binds CR3
Upon LPS stimulation, CD14, in addition to promote endotoxin transfer to TLR4, also triggers complement receptor 3 (CR3) activation [Troelstra A et al 1999; Kagan JC and Medzithov R 2007]. LPS-mediated CR3 upregulation results in induction of PIP5K-dependent de novo synthesis of PIP2 in the lipid rafts through the phosphorylation of PI(4)P. Mal(TIRAP) is then recruited at the site of the newly generated PIP2 where it binds TLR4 via the TIR domain. Finally, MyD88 is recruited to the activated TLR4-CD14 complex via the TIRAP molecule and initiates a signaling cascade leading to a first wave of NF-kB activation from the plasma membrane [Kagan JC and Medzithov R 2007].
CR3 (CD11b/CD18) is a member of CD18 receptor family of cell surface glycoproteins, which are expressed in human phagocytes. Each of the three receptors (CR3, lymphocyte function-associated antigen LFA-1, and p150-95) is a heterodimer composed of a beta-chain (CD18) that is identical in all three receptors and a noncovalently associated alpha chain (CD11) that is unique to each molecule [ . CR3 is known as a receptor for the surface-bound complement protein C3bi, but it has been also reported to recognize several other ligands, including bacterial patterns such as LPS and lipid A. Two distinct binding sites on CR3 have been described: 1) a protein-binding-site that binds C3bi, fibrinogen, and Leishmania glycoprotein 63, and 2) a lipid- binding-site involved in the binding of LPS, lipid A [Wright SD et al 1989; Van Strijp J.A.G et al 1993].
CR3, LFA-1 and p150-95 have been reported to mediate not only LPS interaction but also promote the binding of Escherichia coli to human macrophages [Wright SD and Jong MTC 1986].
Reaction: LPS:CD14 [extracellular region] + 2 Integrin MAC-1 [plasma membrane] -> 2 LPS:CD14:CR3 [plasma membrane]
Where:
  Integrin MAC-1 = complex of ITGB2, ITGAM
  LPS:CD14:CR3 = complex of LPS:GPI-anchored CD14, Integrin MAC-1
Evidence (PubMed): 2462607, 3537192, 16751103, 10201950
Follows, from another pathway: GPI-bound CD14 binds LPS (in Transfer of LPS from LBP carrier to CD14); Secreted CD14 binds LPS (in Transfer of LPS from LBP carrier to CD14)

Genes (sub-pathways included) (142): AGER, ALPK1, APP, ATF1, ATF2, BIRC2, BIRC3, BPI, BTK, BTRC, CASP8, CD14, CD180, CD36, CHUK, CREB1, CUL1, DNM1, DNM2, DNM3, DUSP3, DUSP4, DUSP6, DUSP7, ECSIT, ELK1, FADD, FBXW11, FGA, FGB, FGG, FOS, HMGB1, IKBIP, IKBKB, IKBKE, IKBKG, IRAK1, IRAK2, IRAK3, IRAK4, IRF3, IRF7, ITGAM, ITGB2, JUN, LBP, LRRC14, LY86, LY96, MAP2K1, MAP2K3, MAP2K4, MAP2K6, MAP2K7, MAP3K1, MAP3K7, MAP3K8, MAPK1, MAPK10, MAPK11, MAPK14, MAPK3, MAPK7, MAPK8, MAPK9, MAPKAPK2, MAPKAPK3, MEF2A, MEF2C, MYD88, N4BP1, NFKB1, NFKB2, NFKBIA, NFKBIB, NKIRAS1, NKIRAS2, NLRC5, NLRX1, NOD1, NOD2, OPTN, PELI1, PELI2, PELI3, PLCG2, PPP2CA, PPP2CB, PPP2R1A, PPP2R1B, PPP2R5D, PTPN11, PTPN4, RELA, RIPK1, RIPK2, RIPK3, RPS27A, RPS6KA1, RPS6KA2, RPS6KA3, RPS6KA5, S100A1, S100A12, S100A8, S100A9, S100B, SAA1, SARM1, SIGIRR, SKP1, SOCS1, TAB1, TAB2, TAB3, TANK, TBK1, TICAM1, TICAM2, TIFA, TIRAP, TLR1, TLR2, TLR4, TLR6, TNIP2, TP53, TRAF2, TRAF3, TRAF6, UBA52, UBB, UBC, UBE2D1, UBE2D2, UBE2D3, UBE2N, UBE2V1, USP14, USP18, VRK3
Neisseria meningitidis MC58 genes: porB
Chlamydia trachomatis D/UW-3/CX genes: mip
Severe acute respiratory syndrome coronavirus 2 genes: N